Organism: Pseudoalteromonas atlantica (strain T6c / ATCC BAA-1087)

Sub-pathway: D-glyceraldehyde 3-phosphate and glycerone phosphate from D-glucose
Step 2 of 4: Glucose-6-phosphate isomerase, gene pgi (Patl_3623), UniProt Q15PR3, EC 5.3.1.9
  alpha-D-glucose 6-phosphate = beta-D-fructose 6-phosphate [RHEA:11816]
  Location: Cytoplasm
  Function: Catalyzes the reversible isomerization of glucose-6-phosphate to fructose-6-phosphate.
  Evidence for the pathway: by sequence model

Sub-pathway: pyruvate from D-glyceraldehyde 3-phosphate
Step 2 of 5: Phosphoglycerate kinase, gene pgk (Patl_3328), UniProt Q15QK4, EC 2.7.2.3
  (2R)-3-phosphoglycerate + ATP = (2R)-3-phospho-glyceroyl phosphate + ADP [RHEA:14801]
  Location: Cytoplasm
  Evidence for the pathway: by sequence model
Step 3 of 5: 2,3-bisphosphoglycerate-dependent phosphoglycerate mutase, gene gpmA (Patl_2593), UniProt Q15SN0, EC 5.4.2.11
  (2R)-2-phosphoglycerate = (2R)-3-phosphoglycerate [RHEA:15901]
  Function: Catalyzes the interconversion of 2-phosphoglycerate and 3-phosphoglycerate.
  Evidence for the pathway: by sequence model
Step 3 of 5: 2,3-bisphosphoglycerate-independent phosphoglycerate mutase, gene gpmI (Patl_3611), UniProt Q15PS5, EC 5.4.2.12
  (2R)-2-phosphoglycerate = (2R)-3-phosphoglycerate [RHEA:15901]
  Cofactors: Mn(2+)
  Function: Catalyzes the interconversion of 2-phosphoglycerate and 3-phosphoglycerate.
  Evidence for the pathway: by sequence model
Step 4 of 5: Enolase, gene eno (Patl_3266), UniProt Q15QR6, EC 4.2.1.11
  (2R)-2-phosphoglycerate = phosphoenolpyruvate + H2O [RHEA:10164]
  Cofactors: Mg(2+)
  Location: Cytoplasm. Secreted. Cell surface
  Function: Catalyzes the reversible conversion of 2-phosphoglycerate (2-PG) into phosphoenolpyruvate (PEP). It is essential for the degradation of carbohydrates via glycolysis.
  Evidence for the pathway: by sequence model

Pathway: glycolysis (carbohydrate degradation) in Pseudoalteromonas atlantica (strain T6c / ATCC BAA-1087).
